Organism: Homo sapiens

Regulation collected from pathway and interaction resources:
1. CEBPA (CCAAT/enhancer-binding protein alpha) induces transcription of [this gene product] [TransmiR; PMID 23974200]
2. EGR1 (Early growth response protein 1) regulates transcription of [this gene product] [TransmiR; PMID 20811575]
3. STAT3 (Signal transducer and activator of transcription 3) induces transcription of [this gene product] [TransmiR; PMID 24341525]

Target: hsa-miR-30c-1*
Identifier: MIMAT0004674